Organism: Dehalococcoides mccartyi (strain ATCC BAA-2266 / KCTC 15142 / 195) (Dehalococcoides ethenogenes (strain 195))

Sub-pathway: L-arginine from L-ornithine and carbamoyl phosphate
Step 2 of 3: Argininosuccinate synthase, gene argG (DET1260), UniProt Q3Z727, EC 6.3.4.5
  L-citrulline + L-aspartate + ATP = 2-(N(omega)-L-arginino)succinate + AMP + diphosphate + H(+) [RHEA:10932]
  Location: Cytoplasm
  Evidence for the pathway: by sequence model
Step 3 of 3: Argininosuccinate lyase, gene argH (DET1261), UniProt Q3Z726, EC 4.3.2.1
  2-(N(omega)-L-arginino)succinate = fumarate + L-arginine [RHEA:24020]
  Location: Cytoplasm
  Evidence for the pathway: by sequence model

Sub-pathway: L-ornithine and N-acetyl-L-glutamate from L-glutamate and N(2)-acetyl-L-ornithine (cyclic)
Step 1 of 1: Arginine biosynthesis bifunctional protein ArgJ, gene argJ (DET1256), UniProt Q3Z731, EC 2.3.1.35, 2.3.1.1
  N(2)-acetyl-L-ornithine + L-glutamate = N-acetyl-L-glutamate + L-ornithine [RHEA:15349]
  L-glutamate + acetyl-CoA = N-acetyl-L-glutamate + CoA + H(+) [RHEA:24292]
  Location: Cytoplasm
  Function: Catalyzes two activities which are involved in the cyclic version of arginine biosynthesis: the synthesis of N-acetylglutamate from glutamate and acetyl-CoA as the acetyl donor, and of ornithine by transacetylation between N(2)-acetylornithine and glutamate.
  Evidence for the pathway: by sequence model

Sub-pathway: N(2)-acetyl-L-ornithine from L-glutamate
Step 1 of 4: Arginine biosynthesis bifunctional protein ArgJ, gene argJ (DET1256), UniProt Q3Z731, EC 2.3.1.35, 2.3.1.1
  N(2)-acetyl-L-ornithine + L-glutamate = N-acetyl-L-glutamate + L-ornithine [RHEA:15349]
  L-glutamate + acetyl-CoA = N-acetyl-L-glutamate + CoA + H(+) [RHEA:24292]
  Location: Cytoplasm
  Function: Catalyzes two activities which are involved in the cyclic version of arginine biosynthesis: the synthesis of N-acetylglutamate from glutamate and acetyl-CoA as the acetyl donor, and of ornithine by transacetylation between N(2)-acetylornithine and glutamate.
  Evidence for the pathway: by sequence model
Step 2 of 4: Acetylglutamate kinase, gene argB (DET1257), UniProt Q3Z730, EC 2.7.2.8
  N-acetyl-L-glutamate + ATP = N-acetyl-L-glutamyl 5-phosphate + ADP [RHEA:14629]
  Location: Cytoplasm
  Evidence for the pathway: by sequence model
Step 3 of 4: N-acetyl-gamma-glutamyl-phosphate reductase, gene argC (DET1626), UniProt Q3Z629, EC 1.2.1.38
  N-acetyl-L-glutamate 5-semialdehyde + phosphate + NADP(+) = N-acetyl-L-glutamyl 5-phosphate + NADPH + H(+) [RHEA:21588]
  Location: Cytoplasm
  Function: Catalyzes the NADPH-dependent reduction of N-acetyl-5-glutamyl phosphate to yield N-acetyl-L-glutamate 5-semialdehyde.
  Evidence for the pathway: by sequence model

Pathway: L-arginine biosynthesis (amino-acid biosynthesis) in Dehalococcoides mccartyi (strain ATCC BAA-2266 / KCTC 15142 / 195) (Dehalococcoides ethenogenes (strain 195)).
